Organism: Burkholderia orbicola (strain MC0-3)

Member: Cyclic pyranopterin monophosphate synthase, gene moaC (Bcenmc03_2667), UniProt B1JY03, EC 4.6.1.17
  (8S)-3',8-cyclo-7,8-dihydroguanosine 5'-triphosphate = cyclic pyranopterin phosphate + diphosphate [RHEA:49580]
  Function: Catalyzes the conversion of (8S)-3',8-cyclo-7,8-dihydroguanosine 5'-triphosphate to cyclic pyranopterin monophosphate (cPMP).
  Evidence for the pathway: by sequence model

Pathway: molybdopterin biosynthesis (cofactor biosynthesis) in Burkholderia orbicola (strain MC0-3).
